MNXR113519: L-glutamate 2,3-aminomutase

Reaction: 3-aminopentanedioate (MNXM18757) = L-glutamate (MNXM741173)
Mass and charge balanced.
Compounds:
- 3-aminopentanedioate (MNXM18757; chebi:66948), C5H8NO4, charge -1, SMILES [NH3+]C(CC(=O)[O-])CC(=O)[O-]
- L-glutamate (MNXM741173; chebi:29985), C5H8NO4, charge -1, SMILES [NH3+][C@@H](CCC(=O)[O-])C(=O)[O-]
EC numbers: 5.4.3.9 (glutamate 2,3-aminomutase)

The same reaction in each source database:
- KEGG R10153 (L-glutamate 2,3-aminomutase): L-Glutamate <=> 3-Aminopentanedioate
- MetaCyc RXN-13569: L-glutamate <=> beta-glutamate
- Rhea 34239: L-glutamate = 3-aminopentanedioate
- ModelSEED rxn40042 (L-glutamate 2,3-aminomutase): L-Glutamate = Isoglutamate
